# 5'-AMP-activated protein kinase catalytic subunit alpha-2 (gene PRKAA2, UniProt P54646, HMDBP01902, locus 1p31); also called AMPK subunit alpha-2

Organism: Homo sapiens
EC: 2.7.11.1, 2.7.11.31
General function: Involved in protein kinase activity
Specific function: Responsible for the regulation of fatty acid synthesis by phosphorylation of acetyl-CoA carboxylase. It also regulates cholesterol synthesis via phosphorylation and inactivation of hormone-sensitive lipase and hydroxymethylglutaryl-CoA reductase. Appears to act as a metabolic stress-sensing protein kinase switching off biosynthetic pathways when cellular ATP levels are depleted and when 5'-AMP rises in response to fuel limitation and/or hypoxia. This is a catalytic subunit
Domains: Pkinase (PF00069)

## Associated metabolites
Calcium; Magnesium; Adenosine triphosphate; ADP

## Gene Ontology
Function: protein kinase activity; protein serine/threonine kinase activity; atp binding; adenyl ribonucleotide binding; adenyl nucleotide binding; binding; purine nucleoside binding; nucleoside binding; kinase activity; transferase activity, transferring phosphorus-containing groups; transferase activity; catalytic activity
Process: cellular metabolic process; phosphorus metabolic process; phosphate metabolic process; metabolic process; protein amino acid phosphorylation; phosphorylation

## References
PMID 15489334, PMID 16710414, PMID 19608861, PMID 18669648, PMID 18691976, PMID 19369195, PMID 19413330, PMID 18220336, PMID 16959974, PMID 17344846, PMID 7959015, PMID 7988703